BACE1: pathway-derived functional interactions
Reactome functional interaction network. Organism: Homo sapiens.

- BACE1 acts on [catalysis] APP, KLC1, KLC2, KLC3, KLC4.
- BACE1 is acted on by [catalysis] FURIN, NAT8, NAT8B.
- BACE1 is functionally linked, without direction, to [same complex, shared input] GGA1, GGA2, GGA3.